CCKAR-CCKBR complex
Homo sapiens, CORUM

Functions: G protein-coupled receptor signaling pathway; cholecystokinin signaling pathway
Cell line: COS cells
Purification: bioluminescence resonance energy transfer
Reference: PMID 14534299

Subunits (2):
- CCKBR (cholecystokinin B receptor): Gastrin/cholecystokinin type B receptor
- CCKAR (cholecystokinin A receptor): Cholecystokinin receptor type A
